Transport systems of one family in the Transporter Classification Database (Oxidoreduction-driven transporters).

NADH:ferredoxin oxidoreductase
Example: RnfABCDEG of Rhodobacter capsulatus [Proteobacteria]
Substrates: hydron
Proteins: rnfB (Q07394) - Ion-translocating oxidoreductase complex subunit B - Rhodobacter capsulatus (Rhodopseudomonas capsulata) - 1 TMS - Cytoplasm / Peripheral membrane protein; rnfA (Q07396) - Ion-translocating oxidoreductase complex subunit A - Rhodobacter capsulatus (Rhodopseudomonas capsulata) - 6 TMS - Cell inner membrane / Multi-pass membrane protein; rnfC (Q52716) - Ion-translocating oxidoreductase complex subunit C - Rhodobacter capsulatus (Rhodopseudomonas capsulata) - 2 TMS - Cell inner membrane / Peripheral membrane protein; V8GWS1 - Electron transport complex subunit RnfD - Rhodobacter capsulatus B6 - 9 TMS - Cellular chromatophore membrane / Multi-pass membrane protein; rnfE (P97055) - Ion-translocating oxidoreductase complex subunit E - Rhodobacter capsulatus (Rhodopseudomonas capsulata) - 6 TMS; rnfG (P97054) - Ion-translocating oxidoreductase complex subunit G - Rhodobacter capsulatus (Rhodopseudomonas capsulata) - 1 TMS - Cellular chromatophore membrane
PMIDs: 8264535, 8199774, 9492268, 9154934

The Rnf-type NADH dehydrogenase, RnfABCDEG (Imkamp et al., 2007). Note: RnfD may be truncated as almost all homologues have 300-330aas with 6-7 TMSs. This system has been shown to pump Na+ out of the cell when reducing NAD+ with reduced ferredoxin, and dependent on the smf for reduction of ferredoxin with NADH2 (Hess et al. 2013).
Example: RnfABCDEG of Acetobacterium woodii: RnfA (195 aas) (C4N8U4) RnfB (333 aas) (C4N8U5) RnfC (443aas) (C4N8U0) RnfD (132aas) (C4N8U1) RnfE (196 aas) (C4N8U3) RnfG (207 aas) (C4N8U2) [Bacteria]
Substrates: hydron
Proteins: rnfC (C4N8U0) - Na(+)-translocating ferredoxin:NAD(+) oxidoreductase complex subunit C - Acetobacterium woodii (strain ATCC 29683 / DSM 1030 / JCM 2381 / KCTC 1655 / WB1); rnfD (C4N8U1) - Na(+)-translocating ferredoxin:NAD(+) oxidoreductase complex subunit D - Acetobacterium woodii (strain ATCC 29683 / DSM 1030 / JCM 2381 / KCTC 1655 / WB1) - 10 TMS; rnfA (C4N8U4) - Na(+)-translocating ferredoxin:NAD(+) oxidoreductase complex subunit A - Acetobacterium woodii (strain ATCC 29683 / DSM 1030 / JCM 2381 / KCTC 1655 / WB1) - 6 TMS; rnfB (C4N8U5) - Na(+)-translocating ferredoxin:NAD(+) oxidoreductase complex subunit B - Acetobacterium woodii (strain ATCC 29683 / DSM 1030 / JCM 2381 / KCTC 1655 / WB1) - 1 TMS; rnfE (C4N8U3) - Na(+)-translocating ferredoxin:NAD(+) oxidoreductase complex subunit E - Acetobacterium woodii (strain ATCC 29683 / DSM 1030 / JCM 2381 / KCTC 1655 / WB1) - 6 TMS; rnfG (C4N8U2) - Na(+)-translocating ferredoxin:NAD(+) oxidoreductase complex subunit G - Acetobacterium woodii (strain ATCC 29683 / DSM 1030 / JCM 2381 / KCTC 1655 / WB1) - 1 TMS
PMIDs: 17873051, 19222539

The Rnf-type NADH dehydrogenase, RnfABCDEG/MA0658 (Welte and Deppenmeier 2013). RnfB and RnfC are on the cytoplasmic side of the membrane. Both have 4Fe4S centers (5 and 2, repectively), and RnfB oxidizes reduced ferredoxin (Suharti et al. 2014). The integral membrane proteins are RnfA, D and E, while RnfG and MA0658 are on the outside. RnfE reduces oxidized Mph (Welte and Deppenmeier 2013).
Example: RnfABCDEG/MA0658 complex of Methanosarcina acetivorans RnfA, 199 aas RnfB, 264 aas RnfC, 447 aas RnfD, 288 aas RnfE, 213 aas RnfG, 188 aas MA0658, 500 aas [Archaea]
Substrates: hydron
Proteins: rnfA (Q8TSY0) - Ion-translocating oxidoreductase complex subunit A - Methanosarcina acetivorans (strain ATCC 35395 / DSM 2834 / JCM 12185 / C2A) - 6 TMS; rnfB (Q8TSX9) - Ion-translocating oxidoreductase complex subunit B - Methanosarcina acetivorans (strain ATCC 35395 / DSM 2834 / JCM 12185 / C2A) - 1 TMS; rnfC (Q8TSY4) - Ion-translocating oxidoreductase complex subunit C - Methanosarcina acetivorans (strain ATCC 35395 / DSM 2834 / JCM 12185 / C2A) - 1 TMS; rnfD (Q8TSY3) - Ion-translocating oxidoreductase complex subunit D - Methanosarcina acetivorans (strain ATCC 35395 / DSM 2834 / JCM 12185 / C2A) - 6 TMS; rnfE (Q8TSY1) - Ion-translocating oxidoreductase complex subunit E - Methanosarcina acetivorans (strain ATCC 35395 / DSM 2834 / JCM 12185 / C2A) - 6 TMS; rnfG (Q8TSY2) - Ion-translocating oxidoreductase complex subunit G - Methanosarcina acetivorans (strain ATCC 35395 / DSM 2834 / JCM 12185 / C2A) - 1 TMS; Q8TSY5 - Uncharacterized protein - Methanosarcina acetivorans (strain ATCC 35395 / DSM 2834 / JCM 12185 / C2A) - 1 TMS

Rnf-type NADH dehydrogenase, RsxA, RsxD, RsxE, RsxG, RsxB, RsxC of 6, 10, 5, 1, 1 and 1 TMSs, respectively.
Example: Rnf-like system, RsxA, B, C, D, E, G of E. coli
Substrates: hydron
Proteins: rsxA (P0A766) - Ion-translocating oxidoreductase complex subunit A - Escherichia coli (strain K12) - 6 TMS; rsxD (P76182) - Ion-translocating oxidoreductase complex subunit D - Escherichia coli (strain K12) - 10 TMS - Cell inner membrane / Multi-pass membrane protein; rsxE (P77179) - Ion-translocating oxidoreductase complex subunit E - Escherichia coli (strain K12) - 5 TMS; rsxG (P77285) - Ion-translocating oxidoreductase complex subunit G - Escherichia coli (strain K12) - 1 TMS; rsxB (P77223) - Ion-translocating oxidoreductase complex subunit B - Escherichia coli (strain K12) - 1 TMS; rsxC (P77611) - Ion-translocating oxidoreductase complex subunit C - Escherichia coli (strain K12) - 1 TMS

Na+-translocating ferredoxin:NAD+ reductase (RnfABCDEG) complex. The 6 subunits have 191, 274, 435, 310, 201 and 189 aas, respectively (Vitt et al. 2022). Microbial metabolism often uses H+/Na+-translocating ferredoxin:NAD+ reductase (Rnf), either to exergonically oxidize reduced ferredoxin by NAD+ for generating a transmembrane electrochemical potential, or reversely to exploit the latter for producing reduced ferredoxin. The electron transfer route between ferredoxin and NAD via eight [4Fe-4S] clusters, one Fe ion and four flavins crossing the cell membrane twice related to the pathway of NADH:ubiquinone reductase. Redox-coupled Na+ translocation is provided by orchestrating Na+ uptake/release, electrostatic effects of the assumed membrane-integrated FMN semiquinone anion and accompanied polypeptide rearrangements mediated by different redox steps (Vitt et al. 2022).
Example: RnfABCDEG of Clostridium tetanomorphum
Substrates: electron
Proteins: 7ZC6_A - A Chain A, RnfA - Clostridium tetanomorphum - 6 TMS; 7ZC6_B - B Chain B, RnfB - Clostridium tetanomorphum - 2 TMS; 7ZC6_C - C Chain C, RnfC - Clostridium tetanomorphum; 7ZC6_D - D Chain D, RnfD - Clostridium tetanomorphum - 12 TMS; 7ZC6_E - E Chain E, RnfE - Clostridium tetanomorphum - 6 TMS; 7ZC6_G - G Chain G, RnfG - Clostridium tetanomorphum - 1 TMS

This is The Ion (H+ or Na+)-translocating NADH:Ferredoxin Oxidoreductase (NFO or RNF) Family (TC 3.D.6).